potassium fluoride
Gallus gallus, Comparative Toxicogenomics Database, MeSH C033320

Interactions in context:
- potassium fluoride inhibits the reaction [Isoflurophate results in decreased activity of PNPLA6 protein] (PMID 2018554)
